Organism: Homo sapiens
Source: DisGeNet, disease

Members (5):
- OTX2, PCSK5, POLD1, SMO, TWSG1

Category: Jaw Abnormalities